Pathway figure: Targeting the MHC Class II antigen presentation pathway in cancer immunotherapy
Paper: Targeting the MHC Class II antigen presentation pathway in cancer immunotherapy. Jacques Thibodeau, et al. Oncoimmunology. 2012 Sep 1;1(6):908-916. PMC3489746
Text mining of the figure suggests these Homo sapiens genes: IL10, IL10RA, HLA-DRB5, HLA-DRB1, HLA-DRA

Caption: Figure 3. Post-translational regulation of MHC Class II trafficking. From the cell surface, the mature peptide-MHC Class II complexes are endocytosed and recycle back to the surface. In the presence of interleukin-10 (IL-10), MARCH1 is upregulated. MARCH1 and MHC Class II molecules interact in recycling endosomes and the MARCH1-mediated ubiquitination of MHC Class II prevents recycling. MHC Class II molecules are redirected to lysosomal compartments where they are degraded.
